NAD+ 3'-kinase
EC 2.7.1.236
Class: Transferases > Transferring phosphorus-containing groups > Phosphotransferases with an alcohol group as acceptor
Systematic name: ATP:NAD+ 3'-phosphotransferase
Also called: AvrRxo1

Reaction:
ATP + NAD+ = ADP + 3'-NADP+

Reactions in KEGG:
ATP + NAD+ <=> ADP + 3'-NADP+ (R12980)

Substrates:
ATP; NAD+

Products:
ADP; 3'-NADP+

Comment:
The enzyme, best characterized from the plant pathogenic bacterium Xanthomonas oryzae pv. oryzicola, is considered a bacterial type III effector. The product, 3'-NADP, is believed to enhance bacterial virulence on plants through manipulation of primary metabolic pathways. In vitro the enzyme is also active with nicotinate adenine dinucleotide (deamido-NAD).

Orthologs:
NAD+ 3'-kinase (avrRxo1, K25765)

History:
EC 2.7.1.236 created 2022

References:
Schuebel F et al. 3'-NADP and 3'-NAADP, Two Metabolites Formed by the Bacterial Type III Effector AvrRxo1. J Biol Chem 291:22868-22880 (2016) PMID:27621317
Shidore T et al. The effector AvrRxo1 phosphorylates NAD in planta. PLoS Pathog 13:e1006442 (2017) PMID:28628666
